Signalling mechanisms linked to the MIA pathway
The Mia40/CHCHD4 Oxidative Folding System: Redox Regulation and Signaling in the Mitochondrial Intermembrane Space. Eleanor Dickson-Murray, et al. Antioxidants (Basel). 2021 Apr;10(4):592. PMC8069373, F4

Potential signalling mechanisms linked to the MIA pathway. (A) Links between Mia40/CHCHD4 and iron–sulfur clusters (ISCs). Mia40/CHCHD4 has been previously reported to bind a rhombic 2Fe-2S cluster in a dimer form and to play a role in the export of ISCs. However, the role of IMS and in particular redox-regulated Mia40 in ISCs biogenesis remains to be fully detailed. (B) Links between Mia40/CHCHD4 and calcium signalling. Mia40 has been reported to be responsible for introducing an intermolecular disulphide bond, which links MICU1 to MICU2. This mixed disulphide between Mia40 and MICU1 was found only when mitochondrial membrane potential was intact. Overall, this interaction with Mia40 links the regulation of calcium uptake by mitochondria to the redox-regulated folding machinery in the IMS.
